Pathway: L-arginine biosynthesis
Organism: Buchnera aphidicola subsp. Acyrthosiphon pisum (strain 5A)

Class: Amino-acid biosynthesis

Sub-pathway: L-ornithine from N(2)-acetyl-L-ornithine (linear)
Step 1 of 1: Acetylornithine deacetylase, gene argE (BUAP5A_046), UniProt B8D8K5, EC 3.5.1.16
  N(2)-acetyl-L-ornithine + H2O = L-ornithine + acetate [RHEA:15941]
  Cofactors: Zn(2+), Co(2+), glutathione
  Location: Cytoplasm
  Evidence for the pathway: by sequence model

Sub-pathway: L-arginine from L-ornithine and carbamoyl phosphate
Step 2 of 3: Argininosuccinate synthase, gene argG (BUAP5A_049), UniProt B8D8K8, EC 6.3.4.5
  L-citrulline + L-aspartate + ATP = 2-(N(omega)-L-arginino)succinate + AMP + diphosphate + H(+) [RHEA:10932]
  Location: Cytoplasm
  Evidence for the pathway: by sequence model

Sub-pathway: N(2)-acetyl-L-ornithine from L-glutamate
Step 2 of 4: Acetylglutamate kinase, gene argB (BUAP5A_048), UniProt B8D8K7, EC 2.7.2.8
  N-acetyl-L-glutamate + ATP = N-acetyl-L-glutamyl 5-phosphate + ADP [RHEA:14629]
  Location: Cytoplasm
  Evidence for the pathway: by sequence model
Step 3 of 4: N-acetyl-gamma-glutamyl-phosphate reductase, gene argC (BUAP5A_047), UniProt B8D8K6, EC 1.2.1.38
  N-acetyl-L-glutamate 5-semialdehyde + phosphate + NADP(+) = N-acetyl-L-glutamyl 5-phosphate + NADPH + H(+) [RHEA:21588]
  Location: Cytoplasm
  Function: Catalyzes the NADPH-dependent reduction of N-acetyl-5-glutamyl phosphate to yield N-acetyl-L-glutamate 5-semialdehyde.
  Evidence for the pathway: by sequence model
